The sphingolipid metabolic pathway associated with emphysema (left) and COPD exacerbation (right)
Bioactive Lipids in Emphysema. Decoding Fat to Reveal COPD Phenotypes. Mehdi Mirzaie, et al. Am J Respir Crit Care Med. 2015 Feb 1;191(3):241-243. PMC4351583, Figure 1

The sphingolipid metabolic pathway associated with emphysema (left) and COPD exacerbation (right). Circles and rectangles represent the metabolites and enzymes, respectively. Red and green colors indicate positive and negative associations, respectively. Concentration of Cer, SM, and gangliosides are strongly and inversely associated with emphysema phenotype and glycolipids (trihexosylceramides, dihexosylceramides, ganglioside). Sulfatides are positively and S1P and SM are negatively associated with severe COPD exacerbation phenotype. 3-Keto = 3-ketosphinganine; Cer = ceramide; Cer-1P = ceramide-1 phosphate; COPD = chronic obstructive pulmonary disease; DHCer = dihyroceramide; EP = ethanolamine phosphate; GSL = glycosphingolipid; SM = sphingomyeline; SMase = sphingomyelinase; SMS = sphingomyelin synthase; SP = sphingosine; S1P = sphingosine-1-phosphate; Sph = sphinganine.
